Patients experiencing statin-induced myalgia exhibit a unique program of skeletal muscle gene expression following statin re-challenge
Patients experiencing statin-induced myalgia exhibit a unique program of skeletal muscle gene expression following statin re-challenge. Marshall B. Elam, et al. PLoS One. 2017;12(8):e0181308. PMC5542661, F1

The inter-relationship of DEGs identified as part of a gene network related to organismal injury and skeletal and muscular disorders (Network 4 in ) is depicted visually. Genes exhibiting differential expression in skeletal muscle of cases versus controls are denoted in green (lower expression in cases) and pink/red (higher expression in cases). Regulatory molecules shared by genes within each network some of which are DEGs and some are not are identified as "hubs". Solid lines denote positive interaction and dashed lines inhibitory influences. Genes denoted by circles represent other proteins, triangles represent kinases, inverted triangles represent phosphatases, and diamonds represent enzymes.

Text mining of the figure suggests these Homo sapiens genes: JSRP1, DUSP19, RAP1A, PFKM, QRICH1, SIAH1, MTMR14, CISH, UNK, DYRK2, RB1CC1, ADARB1, HRAS, TMEM185B, TMEM185A, ATP6V0A2, EBNA1BP2, C1orf21, MAP4K5, RGS12, ANXA3, TESK1
